Organism: Mus musculus
Source: PhosphoSitePlus regulatory sites

Modified sites with a known effect (3):
- S436 phosphorylation: TCSPLRHsFQKQQRE | function: intracellular localization | note: colocalized with astrocyte protein GFAP in the spinal cord | PMID 25344630
- S465 phosphorylation: EEGQNGSsPKSKTKW | function: intracellular localization | note: abnormal localization on the meiotic spindle | PMID 28982183
- S724 phosphorylation: KKKFRTPsFLKKSKK | function: intracellular localization | process: cell cycle regulation; neural plasticity; cytoskeletal reorganization | PMID 23424621; 33771994; 36539904

Protein: Add1 (adducin 1)
Protein type: Cytoskeletal; Motility/polarity/chemotaxis
UniProt: Q9QYC0
